Protein: Pdcd4 (programmed cell death 4)
Species: Mus musculus
Database: PhosphoSitePlus regulatory sites
Protein type: Apoptosis; Tumor suppressor
UniProt: Q61823

Modified sites with a known effect (2):
- S94 phosphorylation: SGVAVPTsPKGRLLD | process: translation, inhibited | PMID 28644433
- S457 phosphorylation: RGRKRFVsEGDGGRL | process: translation, inhibited | PMID 28644433
